Blockade, L-Type Calcium Channels leads to Decrease, Calcium currents
Key event relationship 1755, AOP-Wiki
Upstream event: Blockade, L-Type Calcium Channels
Downstream event: Decrease, Calcium currents

Part of:
- L-type calcium channel blockade leading to heart failure via decrease in cardiac contractility (AOP 261)